EC 1.2.1.70: glutamyl-tRNA reductase (BRENDA) (part 2 of 2)
Reaction: L-glutamate 1-semialdehyde + NADP+ + tRNAGlu = L-glutamyl-tRNAGlu + NADPH + H+

Liu, Z.; Zhao, J.; Liu, M. Isolation and bioinformatic analysis of glutamyl-tRNA reductase in Chinese jujube (2016), Acta Hortic., 1116, 43-48 .
Organisms: Ziziphus jujuba
Natural substrates and products: L-glutamate 1-semialdehyde + NADP+ + tRNAGlu -> L-glutamyl-tRNAGlu + NADPH + H+
Cofactors: NADP+
Function: metabolism (the enzyme is the first unique enzyme in the tetrapyrrole biosynhetic pathway in plants)
Localisation: chloroplast (the enzyme has a chloroplast transit peptide comprising 61 amino acids at the N-terminus)
Subunits: x * 60000, about, sequence calculation; the enzyme has three functional domains: the GluTR N-terminal domain (101-259), the NAD(P)-binding Rossman fold domaiin (266-422), and the GluTR dimerization domain (425-534)
pI: 8.55 (sequence calculation)
Cloning: DNA and amino acid sequence determination and analysis, phylogenetic tree
Names used: GluTR; ZjGluTR

Zhang, J.; Weng, H.; Ding, W.; Kang, Z. N-terminal engineering of glutamyl-tRNA reductase with positive charge arginine to increase 5-aminolevulinic acid biosynthesis (2017), Bioengineered, 8, 424-427 .
Organisms: Escherichia coli
Natural substrates and products: L-glutamate 1-semialdehyde + NADP+ + tRNAGlu -> L-glutamyl-tRNAGlu + NADPH + H+
Cofactors: NADP+; NADPH
Inhibitors (-): heme (feedback inhibition)
Function: physiological function (glutamyl-tRNA reductase (GluTR) is the first key enzyme of C5 pathway, it is feedback regulated by heme, and its N-terminus plays a critical role on its stability control)
Variants: N-terminal engineering of glutamyl-tRNA reductase with positive charge arginine to increase 5-aminolevulinic acid biosynthesis. Insertion of lysine or arginine residues (especially one arginine residue) behind Thr2 of GluTR significantly increased the stability of GluTR. By co-expression of this GluTR variant R1 and the glutamate-1-semialdehyde aminotransferase, 5-aminolevulinic acid production is improved 1.76fold to 1220 mg/L
Application: synthesis (the recombinant engineered GluTR variant R1 can be used for improvement of the C5 pathway to enhance 5-aminolevulinic acid and other products)
Names used: GluTR

Kars, G.; Alparslan, U.e. Heterologous expression of glutamyl-tRNA reductase gene in Rhodobacter sphaeroides O.U.001 to enhance 5-aminolevulinic acid production (2014), Biotechnol. Biotechnol. Equip., 28, 1034-1041 .
Organisms: Rhodospirillum rubrum, Rhodospirillum rubrum DSM 467
Natural substrates and products: L-glutamate 1-semialdehyde + NADP+ + tRNAGlu -> L-glutamyl-tRNAGlu + NADPH + H+ [Rhodospirillum rubrum, Rhodospirillum rubrum DSM 467]
Cofactors: NADP+ [Rhodospirillum rubrum]
Function: physiological function (the enzyme is required for the biosynthesis of 5-aminolevulinic acid) [Rhodospirillum rubrum]
Cloning: recombinant enzyme expression in Rhodobacter sphaeroides strain DSM 5864, which synthesizes 5-aminolevulinic acid through the C-4 pathway and also has the genes coding for the enzymes of the C-5 pathway, except for glutamyl-tRNA reductase. Expression of the glutamyl-tRNA reductase gene from Rhodospirillum rubrum enabled the C-5 pathway in Rhodobacter sphaeroides to function upon assembling all the required genes [Rhodospirillum rubrum]

Farah, C.; Levican, G.; Ibba, M.; Orellana, O. Effect of hydrogen peroxide on the biosynthesis of heme and proteins potential implications for the partitioning of Glu-tRNA(Glu) between these pathways (2014), Int. J. Mol. Sci., 15, 23011-23023 .
Organisms: Acidithiobacillus ferrooxidans
Protein: hemA (B7J8J0)
Natural substrates and products: L-glutamyl-tRNAGlu + NADPH + H+ -> L-glutamate 1-semialdehyde + NADP+ + tRNAGlu
Cofactors: heme (enzyme preparations with one molecule of heme bound per four GluTR subunits (heme/protein ratio of 1/4) have an increased inactivation rate by H2O2 compared to enzymes with one heme per twelve GluTR subunits (heme/protein ratio of 1/12)); NADP+; NADPH
Metals and ions: Mg2+ (required)
Activators (+): protein GSAM (stimulation of GluTR by glutamate semialdehyde 1-2 aminomutase, GSAM. GluTR activity is stimulated upon formation ofa complex with protein GSAM. This effect is observed only when GluTR contained a heme/protein ratio of 1/12. GluTR activity and the stimulation of this enzyme by protein GSAM are reduced by treatment with H2O2)
Inhibitors (-): H2O2 (inactivates the enzyme. H2O2 decreases the stimulation of GluTR by glutamate semialdehyde 1-2 aminomutase, GSAM); heme (feedback inhibition)
Function: metabolism (glutamyl-tRNA reductase (GluTR) is the key enzyme for heme biosynthesis. The flow of glutamyl-tRNA is diverted from heme biosynthesis towards protein synthesis under oxidative stress conditions. In the C5 pathway, 5-aminolevulinic acid is synthesized from Glu-tRNAGlu in two steps. First, the glutamate moiety of Glu-tRNAGlu is reduced to glutamate semialdehyde (GSA) by glutamyl-tRNA reductase (GluTR), and then GSA is converted to 5-aminolevulinic acid by the glutamate semialdehyde 1-2 aminomutase (GSAM)); physiological function (in chemolithoautotrophic bacteria like Acidithiobacillus ferrooxidans that use the C5 pathway to synthesize tetrapyrroles, high demand for Glu-tRNAGlu for heme biosynthesis is expected, due to the high cytochrome content required for respiration using poor electron donors, such as ferrous ions. This bacterium has a complex system of glutamyl-tRNA formation composed of two non-discriminating glutamyl-tRNA synthetases (GluRS1 and GluRS2) and up to four tRNAGlu isoacceptors, with GluRS1 serving as the main enzyme for Glu-tRNAGlu formation. Three out of four glutamyl-tRNAs can act as donors for both heme and protein synthesis, while the fourth is not a substrate of GluTR and likely acts exclusively in protein synthesis)
pH optimum: 7.2 (assay at)
Temperature optimum: 37 °C (assay at)
Cloning: recombinant overexpression of His6-tagged enzyme in Escherichia coli strain BL21(DE3)
Purification: recombinant His6-tagged enzyme from Escherichia coli strain BL21(DE3) by nickel affinity chromatography
Names used: GluTR

Zhang, M.; Zhang, F.; Fang, Y.; Chen, X.; Chen, Y.; Zhang, W.; Dai, H.E.; Lin, R.; Liu, L. The non-canonical tetratricopeptide repeat (TPR) domain of fluorescent (FLU) mediates complex formation with glutamyl-tRNA reductase (2015), J. Biol. Chem., 290, 17559-17565 .
Organisms: Arabidopsis thaliana
Protein: HEMA1 (P42804)
Natural substrates and products: L-glutamate 1-semialdehyde + NADP+ + tRNAGlu -> L-glutamyl-tRNAGlu + NADPH + H+
Cofactors: NADP+
Inhibitors (-): protein FLU (the non-canonical tetratricopeptide repeat (TPR) domain of fluorescent (FLU) mediates complex formation with glutamyl-tRNA reductase. Protein FLU negatively regulates glutamyl-tRNA reductase (GluTR) during chlorophyll biosynthesis. A 2:2 FLUTPR-GluTR complex is the functional unit for FLU-mediated GluTR regulation. Enzyme binding complex structure analysis from crystal structures, detailed overview)
Function: physiological function (protein FLU negatively regulates glutamyl-tRNA reductase (GluTR) during chlorophyll biosynthesis. It directly interacts through its TPR domain with glutamyl-tRNA reductase (GluTR), the rate-limiting enzyme in the formation of 5-aminolevulinic acid. The formation of the FLU-GluTR complex prevents glutamyl-tRNA, the GluTR substrate, from binding with this enzyme)
Crystal structure: uncomplexed TPR domain of FLU (FLUTPR) and complex of the dimeric domain of GluTR bound to FLUTPR, hanging drop vapor diffusion method, from 0.2 M NaCl, 0.1 M Bis-Tris, pH 6.5, and 25% w/v PEG 3350 in 1 week, and from 0.15 M KBr and 30% w/v PEG monomethyl ether 2000, in 3 weeks, X-ray diffraction structure determination and analysis at 1.45 and 2.4 A resolution, respectively, molecular replacement and modeling
Cloning: gene HEMA1, recombinant co-overexpression of N-terminally His6-tagged FLUTPR and GluTRDD in Escherichia coli strain BL21(DE3)
Purification: recombinant N-terminally His6-tagged FLUTPR and GluTRDD in Escherichia coli strain BL21(DE3)
Names used: GluTR; HEMA1

Czarnecki, O.; Grimm, B. New insights in the topology of the biosynthesis of 5-aminolevulinic acid (2013), Plant Signal. Behav., 8, e23124 .
Organisms: Arabidopsis thaliana
Natural substrates and products: L-glutamyl-tRNAGlu + NADPH + H+ -> L-glutamate 1-semialdehyde + NADP+ + tRNAGlu
Cofactors: NADP+; NADPH
Function: metabolism (the enzyme is the first committed enzyme in tetrapyrrole biosynthesis reducing the activated tRNA-bound glutamate to glutamate-1-semialdehyde, which is subsequently transaminated by glutamate-1-semialdehyde aminotransferase (GSAT) to form 5-aminolevulinic acid. 5-Aminolevulinic acid formation is the rate limiting step of tetrapyrrole biosynthesis and temporally controlled by GluTR expression); physiological function (the enzyme is required for the biosynthesis of 5-aminolevulinic acid. Formation of 5-aminolevulinic acid at the beginning of the pathway is the rate limiting step of tetrapyrrole biosynthesis and target of multiple timely and spatially organized control mechanisms. Regulation of the pathway, detailed overview. Spatial organization of 5-aminolevulinic acid formation in chloroplasts. The majority of a glutamyl-tRNA reductase (GluTR) and glutamate-1 semialdehyde aminotransferase (GSAT) protein complex is located in the stroma and forms 5-aminolevulinic acid starting with glutamyltRNAGlu, while a minor part of the active protein complex is attached to the thylakoid membrane via a GluTR-binding protein (GluTRBP). At night the FLU protein, another glutamyl-tRNA reductase binding protein, binds the soluble glutamyl-tRNA reductase fraction to the thylakoid membrane and thereby inactivates 5-aminolevulinic acid formation. Only the GluTRBP bound fraction of GluTR can continue to synthesize 5-aminolevulinic acid during dark periods, preventing both a lack of heme during darkness and excessive accumulation of phototoxic intermediates of chlorophyll biosynthesis. The FLU protein i a negative regulator of 5-aminolevulinic acid biosynthesis)
Localisation: chloroplast (spatial organization of 5-aminolevulinic acid formation in chloroplasts. The majority of a glutamyl-tRNA reductase (GluTR) and glutamate-1 semialdehyde aminotransferase (GSAT) protein complex is located in the stroma and forms delta-aminolevulinic acid (ALA) starting with glutamyltRNAGlu, while a minor part of the active protein complex is attached to the thylakoid membrane via a GluTR-binding protein (GluTRBP))
Source tissue: seedling
Names used: GluTR

Zhao, A.; Fang, Y.; Chen, X.; Zhao, S.; Dong, W.; Lin, Y.; Gong, W.; Liu, L. Crystal structure of Arabidopsis glutamyl-tRNA reductase in complex with its stimulator protein (2014), Proc. Natl. Acad. Sci. USA, 111, 6630-6635 .
Organisms: Arabidopsis thaliana
Protein: HEMA1 (P42804)
Natural substrates and products: L-glutamyl-tRNAGlu + NADPH + H+ -> L-glutamate 1-semialdehyde + NADP+ + tRNAGlu
Substrates and products: GluTR employs hydride transfer from NADPH to the thioester-bound glutamate to produce glutamate-1-semialdehyde. The close contact between the nicotinamide ring of NADPH and the nucleophile Cys144 allows the transfer of hydride from NADPH to the thioester-bound glutamate. Tunnel formation in the GluTR-GluBP complex for release of product L-glutamate 1-semialdehyde
Cofactors: NADP+; NADPH (NADPH-binding model of GluTR by using the homologous structure of a NADP-binding domain)
Activators (+): GluBP regulator (the GluTR regulator, GluTR binding protein (GluBP), spatially organizes tetrapyrrole synthesis by distributing enzyme GluTR into different suborganellar locations. GluBP belongs to a heme-binding family involved in heme metabolism. Complex structure of GluTR-GluBP from Arabidopsis thaliana, overview. The dimeric GluBP binds symmetrically to the catalytic domains of the V-shaped GluTR dimer via its C-terminal domain. A substantial conformational change of the GluTR NADPH-binding domain is observed, confirming the postulated rotation of the NADPH-binding domain for hydride transfer from NADPH to the substrate. Arg146, guarding the door for metabolic channeling, adopts alternative conformations, which may represent steps involved in substrate recognition and product release. GluBP stimulates GluTR catalytic efficiency with an approximate 3fold increase of the 5-aminolevulinic acid formation rate. Tunnel formation in the GluTR-GluBP complex for release of product L-glutamate 1-semialdehyde. GluBP stimulates GluTR activity and regulates GSA release)
Inhibitors (-): heme (feedback inhibition, GluTR activity can be inhibited by heme in a concentration-dependent way regardless of the presence of GluTR binding protein, GluBP)
Function: physiological function (GluTR-catalyzed reaction is the rate-limiting step of tetrapyrrole biosynthesis, and GluTR is the target of multiple posttranslational regulations, such as heme feedback inhibition, for the tetrapyrrole biosynthetic pathway. GluBP stimulates GluTR activity and regulates glutamate 1-semialdehyde release)
Crystal structure: purified GluTR in complex with GluBP, X-ray diffraction structure determination and analysis at 2.8 A resolution, modeling
Names used: GluTR

Fang, Y.; Zhao, S.; Zhang, F.; Zhao, A.; Zhang, W.; Zhang, M.; Liu, L. The Arabidopsis glutamyl-tRNA reductase (GluTR) forms a ternary complex with FLU and GluTR-binding protein (2016), Sci. Rep., 6, 19756 .
Organisms: Arabidopsis thaliana
Protein: HEMA1 (P42804)
Natural substrates and products: L-glutamyl-tRNAGlu + NADPH + H+ -> L-glutamate 1-semialdehyde + NADP+ + tRNAGlu
Cofactors: NADP+; NADPH
Inhibitors (-): heme (feedback inhibition); structure analysis of the FLUTPR-GluTR-GBP ternary complex, overview. Three mechanisms for plant GluTR activity regulation: (i) the end-product feedback inhibition by heme, (ii) repression by a membrane protein FLUORESCENT (FLU), and (iii) formation of complex with a soluble GluTR-binding protein (GBP); protein FLU (membrane protein FLUORESCENT, protein FLU directly interacts with GluTR's dimerization domain through its tetratricopepetide-repeat (TPR) domain. Enzyme binding structure, overview); protein GBP (a soluble GluTR-binding protein, enzyme binding structure, overview. the GluTR-GBP complex is stable and has a low apparent dissociation constant. Protein GBP is initially found in chloroplast stroma)
Function: metabolism (plants synthesize delta-aminolevulenic acid (ALA), the precursor for all tetrapyrrole molecules, from glutamate via a three-step pathway1 The first step is ligation of glutamate to tRNAGlu catalyzed by glutamyl-tRNA synthetase. Then glutamyl-tRNA reductase (GluTR) reduces the tRNAGlu-bound glutamate to glutamate-1-semialdehyde (GSA) in an NADPH-dependent manner. GSA is subsequently isomerized to ALA by a vitamin B6-dependent enzyme, glutamate-1-semialdehyde aminomutase (GSAM). 5-Aminolevulinic acid synthesis is the key regulatory point for the entire tetrapyrrole biosynthetic pathway, and particularly GluTR is subjected to a tight control at the post-translational level); three mechanisms for plant GluTR activity regulation: (i) the end-product feedback inhibition by heme, (ii) repression by a membrane protein FLUORESCENT (FLU), and (iii) formation of complex with a soluble GluTR-binding protein (GBP); physiological function (the GluTR-catalyzed glutamyl-tRNAGlu reduction by NADPH is a key regulatory point of the tetrapyrrole biosynthetic pathway. Plants synthesize delta-aminolevulenic acid (ALA), the precursor for all tetrapyrrole molecules, from glutamate via a three-step pathway. The first step is ligation of glutamate to tRNAGlu catalyzed by glutamyl-tRNA synthetase. Then glutamyl-tRNA reductase (GluTR) reduces the tRNAGlu-bound glutamate to glutamate-1-semialdehyde (GSA) in an NADPH-dependent manner. GSA is subsequently isomerized to 5-aminolevulinic acid by a vitamin B6-dependent enzyme, glutamate-1-semialdehyde aminomutase (GSAM). 5-Aminolevulinic acid synthesis is the key regulatory point for the entire tetrapyrrole biosynthetic pathway, and particularly GluTR is subjected to a tight control at the post-translational level. Regulation of the enzyme within the pathway, detailed overview. Glutamate-1-semialdehyde aminomutase (GSAM) is proposed to form complex with GluTR to enable GSA channeling from GluTR to GSAM in bacteria, but not in plants)
Expression: up-regulated (expression of HEMA1 that encodes the dominant GluTR in the photosynthetic tissues is regulated by light)
Subunits: GluTR consists of three domains: an N-terminal catalytic domain, an NADPH-binding domain, and a C-terminal dimerization domain
Crystal structure: purified recombinant GluTR in ternary complex with GBP and FLUTPR, the protein are mixed at molar ratio of 2:3:3, X-ray diffraction structure determination and analysis at 3.2 A resolution, molecular replacement method
Cloning: gene HEMA1
Names used: GluTR; HEMA1

Richter, A.S.; Banse, C.; Grimm, B. The GluTR-binding protein is the heme-binding factor for feedback control of glutamyl-tRNA reductase (2019), eLife, 8, e46300 .
Organisms: Arabidopsis thaliana
Protein: ecotype Col-0
Natural substrates and products: L-glutamate 1-semialdehyde + NADP+ + tRNAGlu -> L-glutamyl-tRNAGlu + NADPH + H+
Substrates and products: binding of heme to the GluTR-binding protein (GBP) inhibits interaction of GBP with the N-terminal regulatory domain of isoform GluTR1, thus making it accessible to the Clp protease
Cofactors: heme
Localisation: plastid
Source tissue: leaf
Cloning: expressed in Escherichia coli BL21 cells
Purification: Ni-NTA column chromatography and glutathione Sepharose column chromatography
Names used: GluTR1 (isoform)

BRENDA reference 763344
Organisms: Oryza sativa
Natural substrates and products: L-glutamate 1-semialdehyde + NADP+ + tRNAGlu -> L-glutamyl-tRNAGlu + NADPH + H+
Function: metabolism (the enzyme is essential for chlorophyll biosynthesis in rice)
Source tissue: leaf
Names used: GluTR; hemA

Choby, J.E.; Grunenwald, C.M.; Celis, A.I.; Gerdes, S.Y.; DuBois, J.L.; Skaar, E.P. Staphylococcus aureus HemX modulates glutamyl-tRNA reductase abundance to regulate heme biosynthesis (2018), mBio, 9, e02287-17 .
Organisms: Staphylococcus aureus, Staphylococcus aureus Newman
Natural substrates and products: L-glutamate 1-semialdehyde + NADP+ + tRNAGlu -> L-glutamyl-tRNAGlu + NADPH + H+ [Staphylococcus aureus, Staphylococcus aureus Newman]
Cofactors: heme [Staphylococcus aureus]
Function: metabolism (enzyme abundance as a critical regulator of Staphylococcus aureus heme synthesis. HemX controls enzyme abundance in heme-proficient cells to regulate heme synthesis) [Staphylococcus aureus]
Expression: up-regulated (enzyme abundance increases specifically in response to heme deficiency) [Staphylococcus aureus]
Names used: GtrR [Staphylococcus aureus]

Schmied, J.; Hou, Z.; Hedtke, B.; Grimm, B. Controlled partitioning of glutamyl-tRNA reductase in stroma- and membrane-associated fractions affects the synthesis of 5-aminolevulinic acid (2018), Plant Cell Physiol., 59, 2204-2213 .
Organisms: Arabidopsis thaliana
Natural substrates and products: L-glutamate 1-semialdehyde + NADP+ + tRNAGlu -> L-glutamyl-tRNAGlu + NADPH + H+
Function: metabolism (the enzyme catalyzes the rate-limiting step of 5-aminolevulinic acid synthesis)
Expression: down-regulated (a rapidly decreased content of soluble enzyme is observed in wild type seedlings within the first 3 h in darkness); up-regulated (stromal enzyme content reaches a maximum at day 14 during short days (10 h light/14 h darkness) and continuous light conditions, before it visibly decreases at day 40. Maximum membrane-bound enzyme is found at day 28 during short days and at days 14 and 28 under continuous light)
Localisation: chloroplast stroma; membrane; plastid
Source tissue: leaf; seedling
Names used: GluTR

Hou, Z.; Yang, Y.; Hedtke, B.; Grimm, B. Fluorescence in blue light (FLU) is involved in inactivation and localization of glutamyl-tRNA reductase during light exposure (2019), Plant J., 97, 517-529 .
Organisms: Arabidopsis thaliana
Protein: ecotype Col-0
Natural substrates and products: L-glutamate 1-semialdehyde + NADP+ + tRNAGlu -> L-glutamyl-tRNAGlu + NADPH + H+
Inhibitors (-): fluorescent in blue light (FLU, the protein mediates inactivation of the enzyme at the membrane)
Localisation: plastid; thylakoid membrane
Source tissue: seedling
Stability: the binding of the protein fluorescent in blue light enhances the enzyme stability
Names used: GluTR

Wang, P.; Liang, F.C.; Wittmann, D.; Siegel, A.; Shan, S.O.; Grimm, B. Chloroplast SRP43 acts as a chaperone for glutamyl-tRNA reductase, the rate-limiting enzyme in tetrapyrrole biosynthesis (2018), Proc. Natl. Acad. Sci. USA, 115, E3588-E3596 .
Organisms: Arabidopsis thaliana
Protein: ecotype Col-0
Natural substrates and products: L-glutamate 1-semialdehyde + NADP+ + tRNAGlu -> L-glutamyl-tRNAGlu + NADPH + H+
Source tissue: leaf
Stability: the chaperone for light-harvesting chlorophyll a/b-binding proteins, the chloroplast SRP43, directly binds to and prevents aggregation of the enzyme, thereby enhancing the stability of active enzyme
Names used: GluTR